Drug: Beinaglutide (INN)
KEGG drug D11924

## Properties
  Formula: C149H225N39O46
  Exact mass: 3296.6466
  Mol weight: 3298.61
  Type: Peptide
  Sequence: HAEGTFTSDV SSYLEGQAAK EFIAWLVKGR

## Efficacy
  Antidiabetic, Glucagon-like peptide 1 (GLP-1) receptor agonist

## Targets
  GLP1R

## Pathways of the targets
  Neuroactive ligand-receptor interaction (hsa04080)
  Insulin secretion (hsa04911)

## Class
  Antidiabetic agent
  DG02044  Hypoglycemic agent
  DG01493  GLP-1 receptor agonist

## Classification
  Anatomical Therapeutic Chemical (ATC) classification > A ALIMENTARY TRACT AND METABOLISM > A10 DRUGS USED IN DIABETES > A10B BLOOD GLUCOSE LOWERING DRUGS, EXCL. INSULINS > A10BJ Glucagon-like peptide-1 (GLP-1) analogues > A10BJ07 Beinaglutide
  Drug groups > Antidiabetic agent > DG02044  Hypoglycemic agent > DG01493  GLP-1 receptor agonist
  Target-based classification of drugs > G Protein-coupled receptors > Secretin receptor family > Glucagon > GLP1R

## Comment
  Human glucagon-like peptide 1 (GLP-1) analog
  ATC code: A10BJ07

## Cross-references
  CAS: 123475-27-4
  PubChem: 497620337
